Organism: Pseudomonas aeruginosa PAO1
Location: Cytoplasmic Membrane
General function: transport, organic phosphonate transport
Specific function: organic phosphonate transmembrane transporter activity

Protein: probable permease of ABC transporter (PA3316)